N-(4-cyano-benzo(b)thiophene-2-carbonyl)guanidine
Mus musculus, Comparative Toxicogenomics Database, MeSH C507425

N-(4-cyano-benzo(b)thiophene-2-carbonyl)guanidine results in decreased activity of protein:
- Slc9a1 (PMID 19022230)
